Relations of Homo sapiens TBC1D13 in Comparative Toxicogenomics Database, through Pathway Commons
Pathway Commons computed the links between genes from records about chemicals. Many just mean that two genes share a chemical or a treatment in the cited papers.

TBC1D13 has its expression controlled by INS [PMID 28628672].
TBC1D13 has its state changed by OGA.
TBC1D13 is affected by 3-isobutyl-1-methyl-7H-xanthine [PMID 28628672]; FR900359 [PMID 37730182]; N(alpha)-methyl-L-tryptophan [PMID 31054353]; all-trans-retinoic acid [PMID 33167477]; bisphenol A [PMID 33376534]; bisphenol F [PMID 28628672]; cisplatin [PMID 27594783]; dexamethasone [PMID 28628672]; doxorubicin [PMID 29803840]; enzyme inhibitor [PMID 23301498]; indometacin [PMID 28628672]; ivermectin [PMID 32959892]; leflunomide [PMID 28988120]; nickel sulfate [PMID 16780908]; sodium arsenite [PMID 21925251].